A KEGG ortholog group

Functional classification:
KEGG Orthology (KO) > Brite Hierarchies > Protein families: signaling and cellular processes > Cilium and associated proteins
KEGG Orthology (KO) > Brite Hierarchies > Protein families: signaling and cellular processes > Domain-containing proteins not elsewhere classified
Cilium and associated proteins > Motile cilia and associated proteins > Sperm associated proteins
Domain-containing proteins not elsewhere classified > Other domain-containing proteins > HEAT repeat domain-containing proteins

This ortholog is maestro heat-like repeat-containing protein family member 2.
KEGG ortholog K24817
Symbol: MROH2, HEATR7B

Genes in model organisms:
Homo sapiens (human): MROH2B, MROH2A
Mus musculus (house mouse): Mroh2a, Mroh2b
Rattus norvegicus (rat): Mroh2a, Mroh2b

References:
Stanger SJ et al. A novel germ cell protein, SPIF (sperm PKA interacting factor), is essential for the formation of a PKA/TCP11 complex that undergoes conformational and phosphorylation changes upon capacitation. FASEB J 30:2777-91 (2016) doi:10.1096/fj.201500136R
